MNXR172560: reaction in the MetaNetX namespace

Reaction: 3-Mercaptopropanoate + O2 = 3-Sulfinopropanoate
Not balanced or not checked.
Compounds:
- 3-Mercaptopropanoate (MNXM1100003; sabiorkM:30594)
- O2 (MNXM735438; chebi:15379), O2, charge 0, SMILES O=O
- 3-Sulfinopropanoate (MNXM1100004; sabiorkM:30595)
EC numbers: 1.13.11

The same reaction in each source database:
- SABIO-RK 14728: O2 + 3-Mercaptopropanoate = 3-Sulfinopropanoate
